Reaction: H+ + NADPH + Ethyl 3-methyl-2-oxobutanoate <-> NADP+ + Ethyl 3-methyl-2-hydroxybutanoate (SABIO-RK)
MetaNetX Reaction: MNXR133636

Candida magnoliae: carbonyl reductase (NADPH) (EC 1.1.1.184), crs1 (Q9C4B3). Source: Purification and characterization of NADPH-dependent carbonyl reductase, involved in stereoselective reduction of ethyl 4-chloro-3-oxobutanoate, from Candida magnoliae (PMID 9532783).
  NADPH + H+ + Ethyl 3-methyl-2-oxobutanoate => Ethyl 3-methyl-2-hydroxybutanoate + NADP+; rate law Michaelis-Menten; pH 7, 37 °C; concentration(Ethyl 3-methyl-2-oxobutanoate) 0.002 M, Km(Ethyl 3-methyl-2-oxobutanoate) 0.24 M, Vmax 0.03333 mol s^-1 g^-1, concentration(NADPH) 0.00032 M